MNXR204416: reaction in the MetaNetX namespace

Reaction: 20-hydroxy-6-trans-leukotriene B4 (MNXM163161) [side 1] + H(+) (MNXM1) [side 2] + ADP (MNXM40333) [side 2] + phosphate (MNXM9) [side 2] = 20-hydroxy-6-trans-leukotriene B4 (MNXM163161) [side 2] + ATP (MNXM3) [side 2] + H2O (WATER) [side 2]
Mass and charge balanced. Transport between compartments.
Compounds:
- 20-hydroxy-6-trans-leukotriene B4 (MNXM163161; chebi:90732), C20H31O5, charge -1, SMILES O=C([O-])CCC[C@H](O)/C=C/C=C/C=C/[C@H](O)C/C=C\CCCCCO
- H(+) (MNXM1; mnx:PROTON), H, charge 1, SMILES [H+]
- ADP (MNXM40333; chebi:456216), C10H12N5O10P2, charge -3, SMILES NC1=NC=NC2=C1N=CN2[C@@H]1O[C@H](COP(=O)([O-])OP(=O)([O-])[O-])[C@@H](O)[C@H]1O
- phosphate (MNXM9; chebi:43474), HO4P, charge -2, SMILES [H]OP(=O)([O-])[O-]
- ATP (MNXM3; chebi:30616), C10H12N5O13P3, charge -4, SMILES NC1=NC=NC2=C1N=CN2[C@@H]1O[C@H](COP(=O)([O-])OP(=O)([O-])OP(=O)([O-])[O-])[C@@H](O)[C@H]1O
- H2O (WATER; mnx:WATER), H2O, charge 0, SMILES [H]O[H]

The same reaction in each source database:
- VMH CE6247t: Water [cytosol] + ATP [cytosol] + 5,12,20-TriHETE [cytosol] => h [cytosol] + ADP [cytosol] + hydrogenphosphate [cytosol] + 5,12,20-TriHETE [extracellular]
